Possible Homo sapiens genes, matched automatically to the figure's text: ACE2, TYK2, STAT3, BID, STAT1, PARP14, TMPRSS2, FADD

Caption: Illustration describing inflammation and apoptosis mechanisms in SARS-CoV-2 infection, suggesting similarity with those in Parkinson’s disease under oxidative stress. The SARS-CoV-2 entry in the cell requires interaction with the surface molecules angiotensin converting enzyme 2 (ACE2) and transmembrane serine protease 2 (TMPRSS2), leading to activation of NFκB via pattern recognition receptors (PRR), which is further amplified by STAT-1, STAT-3 and oxidative stress, similar to 6OHDA-induced toxicity in treated dDCNs showing increased p65-NFκB expression. This NFκB stimulation induces caspase-2 and -8 expression in 6OHDA-treated dDCNs, which are the upregulated caspases from prolonged STAT-1 activation, NFκB and membrane-associated ORF3a viral protein in SARS-CoV-2 infected cells, leading to apoptotic cell death through the extrinsic pathway, thus promoting the development of PD and COVID-19. (BioRender software was used to create this figure).
Paper: COVID-19 and Parkinson’s Disease: Shared Inflammatory Pathways Under Oxidative Stress . Zahara L. Chaudhry, et al. Brain Sci. 2020 Nov;10(11):807. PMC7693814, F5
Pathway figure: Illustration describing inflammation and apoptosis mechanisms in SARS-CoV-2 infection, suggesting similarity with those in Parkinson’s disease under oxidative stress
